Oligomycins
Bos taurus, Comparative Toxicogenomics Database, MeSH D009840

Effects on cell and tissue processes:
- Oligomycins results in decreased ATP biosynthetic process, in Retina, Rod Cell Outer Segment (PMID 25917043)
